A drug group

## Class
Antidiabetic agent
DG01685  Insulin sensitizer
DG01684  Biguanide antidiabetic
DG02044  Hypoglycemic agent
DG01684  Biguanide antidiabetic

Name of this drug group: Buformin
KEGG drug group DG00114

## Members
D00595  Buformin (USAN/INN)
D02206  Buformin hydrochloride (JP18)

## Comment
ATC code: A10BA03
